Ortholog: 3-hydroxyacyl-thioester dehydratase, fungi type
KEGG ortholog K22541
Symbol: HTD2
EC: 4.2.1.-

Reactions catalysed
  (3R)-3-Hydroxybutanoyl-[acyl-carrier protein] <=> But-2-enoyl-[acyl-carrier protein] + H2O (R04428)
  (3R)-3-Hydroxydecanoyl-[acyl-carrier protein] <=> trans-Dec-2-enoyl-[acp] + H2O (R04535)
  (3R)-3-Hydroxyoctanoyl-[acyl-carrier protein] <=> trans-Oct-2-enoyl-[acp] + H2O (R04537)
  (3R)-3-Hydroxypalmitoyl-[acyl-carrier protein] <=> trans-Hexadec-2-enoyl-[acp] + H2O (R04544)
  (3R)-3-Hydroxytetradecanoyl-[acyl-carrier protein] <=> trans-Tetradec-2-enoyl-[acp] + H2O (R04568)
  (3R)-3-Hydroxyhexanoyl-[acyl-carrier protein] <=> trans-Hex-2-enoyl-[acp] + H2O (R04954)
  (3R)-3-Hydroxydodecanoyl-[acyl-carrier protein] <=> trans-Dodec-2-enoyl-[acp] + H2O (R04965)
  (3R)-3-Hydroxyacyl-[acyl-carrier protein] <=> trans-2,3-Dehydroacyl-[acyl-carrier protein] + H2O (R10208)

Pathways
  Fatty acid biosynthesis (map00061)
  Metabolic pathways (map01100)
  Fatty acid metabolism (map01212)

Modules
  Fatty acid biosynthesis in mitochondria, fungi (M00874)

Genes in model organisms
  Saccharomyces cerevisiae (budding yeast): HTD2
  Schizosaccharomyces pombe (fission yeast): htd2

Cross-references
  COG: COG3777

References
  Kastaniotis AJ et al. Htd2p/Yhr067p is a yeast 3-hydroxyacyl-ACP dehydratase essential for mitochondrial function and morphology. Mol Microbiol 53:1407-21 (2004) doi:10.1111/j.1365-2958.2004.04191.x
